Bromodiphenhydramine H1-Antihistamine Action (SMP0058813, PW059740)

Organism: Homo sapiens
Category: Metabolite Pathway / Drug Action

Summary:
Bromodiphenhydramine (Bromazine) is a first-generation ethanolamine H1-antihistamine. H1-antihistamines interfere with the agonist action of histamine at the H1 receptor and are administered to attenuate inflammatory process in order to treat conditions such as allergic rhinitis, allergic conjunctivitis, and urticaria. Reducing the activity of the NF-κB immune response transcription factor through the phospholipase C and the phosphatidylinositol (PIP2) signalling pathways also decreases antigen presentation and the expression of pro-inflammatory cytokines, cell adhesion molecules, and chemotactic factors. Furthermore, lowering calcium ion concentration leads to increased mast cell stability which reduces further histamine release. First-generation antihistamines readily cross the blood-brain barrier and cause sedation and other adverse central nervous system (CNS) effects (e.g. nervousness and insomnia). Second-generation antihistamines are more selective for H1-receptors of the peripheral nervous system (PNS) and do not cross the blood-brain barrier. Consequently, these newer drugs elicit fewer adverse drug reactions.

Proteins:
Gβ (GNB1, P62873); Protein kinase C beta type (PRKCB, P05771); Inositol 1,4,5-trisphosphate receptor type 1 (ITPR1, Q14643); Guanine nucleotide-binding protein G(q) subunit alpha (GNAQ, P50148); 1-phosphatidylinositol 4,5-bisphosphate phosphodiesterase beta-1 (PLCB1, Q9NQ66); Gγ (GNG2, P59768); Nuclear factor NF-kappa-B p105 subunit (NFKB1, P19838); Histamine H1 receptor (HRH1, P35367)

Metabolites:
1,2-diacyl-sn-glycerol; Bromodiphenhydramine; Calcium; Guanosine diphosphate; Guanosine triphosphate; Histamine; Inositol 1,4,5-trisphosphate; Water; phosphatidylinositol 4,5-bisphosphate

Reactions:
1. Transport: Calcium [Endoplasmic Reticulum] => Calcium [Cytoplasm]; transporter: Inositol 1,4,5-trisphosphate receptor type 1 (ITPR1)
2. Histamine H1 receptor (Homo sapiens)_Gαq (Homo sapiens)_Guanosine diphosphate_Gβγ (Homo sapiens) (HRH1, GNAQ, GNB1, GNG2) => Histamine_Histamine H1 receptor (Homo sapiens) (HRH1) + Guanosine triphosphate_Gαq (Homo sapiens) (GNAQ) + Gβγ (GNB1, GNG2); in Cell Membrane
3. Water + phosphatidylinositol 4,5-bisphosphate => 1,2-diacyl-sn-glycerol + Inositol 1,4,5-trisphosphate; enzyme: 1-phosphatidylinositol 4,5-bisphosphate phosphodiesterase beta-1 (PLCB1); in Cell Membrane

Regulation:
[Guanosine triphosphate:Gαq] activates (+) Phospholipase C, beta 1
Histamine activates (+) [Histamine H1 receptor:Gαq:Guanosine diphosphate:Gβγ]
1,2-Diacyl-sn-glycerol activates (+) protein kinase C beta
Inositol 1,4,5-trisphosphate activates (+) Inositol 1,4,5-trisphosphate receptor type 1 (ITPR1)
protein kinase C beta activates (+) Nuclear factor NF-kappa-B p105 subunit (NFKB1)
Calcium activates (+) protein kinase C beta
Bromodiphenhydramine inhibits (-) [Histamine:Histamine H1 receptor]

Linked pathways:
Mast Cells Release Histamine via Histamine

References:
PMID 22035879, PMID 7913608, PMID 2174351, PMID 11118617, PMID 10760467, PMID 9628581, PMID 27108799, PMID 3095147, PMID 16710414, PMID 10833460, PMID 17974005